Homocysteine metabolism pathway
Unique Presentation of Methylenetetrahydrofolate Reductase Mutation With Recurrent Hypercoagulopathy. Alexander Muacevic, et al. Cureus. 2025 Jun 3;17(6). PMC12226099, F3

The image is created by the author
